# UDP-D-xylose <=> Pentosan + UDP
KEGG reaction R01474

Equation:
UDP-D-xylose <=> Pentosan + UDP

Compounds:
  UDP (C00015, C9H14N2O12P2)
  UDP-D-xylose (C00190, C14H22N2O16P2)
  Pentosan (C06016)

Substrate-product pairs:
  UDP / UDP-D-xylose (RC00005)

Comment:
  incomplete reaction
